STRING pathway analysis of LM and LuM CD11b+ druggable proteomic targets
Proteomic signatures of myeloid derived suppressor cells from liver and lung metastases reveal functional divergence and potential therapeutic targets. Nicholas A. DaSilva, et al. Cell Death Discov. 2021;7:232. PMC8418613, F4

Druggable targets from the previous workflow were subject to pathway analysis using the data mining platform STRING. Nodes with multiple interactions within key pathways may serve as regulatory focal points of a given signaling pathway.

Candidate Homo sapiens genes, from OCR of the figure and alias matching: GNS, NAGLU, LGALS9, PSMD7, ATP2B1, STAT3, LYN, PTPN1, CREG1, LGALS3BP, PSMC2, DECR1, MPO, ELANE, MGST1, SIRPA, CYBB, PGLYRP1, HP, NCSTN, TUBA1B, PYGL, ALOX5, ACTN1, COL1A2, LAMP2, MMP9, APOE, TUBB4B, ADAM10, MYH6, PYGM, ALOX15, COL4A1, CALR, RPN1, HMGB1, ITGB1, PDIA6, LAMB2, HSP90B1, HSPD1, TTN, PRDX4, H1-10, NID1, ABCE1, LAMA5, PDIA4, PDIA3, HSPG2, ABCF2
